# hsa-miR-4481

Organism: Homo sapiens
Source: miRTarBase
Content: experimentally tested microRNA to target interactions; genes are those of the organism named

Weak evidence from HITS-CLIP, PMID 19536157 (1):
GRAP2

Weak evidence from HITS-CLIP, PMID 23313552 (6):
- SIT1 (signaling threshold regulating transmembrane adaptor 1)
- MIER3 (MIER family member 3)
- ASB16 (ankyrin repeat and SOCS box containing 16)
- PNMA2 (PNMA family member 2)
- ALPI (alkaline phosphatase, intestinal)
- PLAC8 (placenta associated 8)

Weak evidence from HITS-CLIP, PMID 23824327 (3):
DNAH17, TTC9C, FPR1

Weak evidence from HITS-CLIP, PMID 24906430 (1):
- EP300 (EP300 lysine acetyltransferase)

Weak evidence from PAR-CLIP, PMID 20371350 (7):
- TCHHL1 (trichohyalin like 1)
- TPCN2 (two pore segment channel 2)
- TOB2 (transducer of ERBB2, 2)
- RPP25 (ribonuclease P/MRP subunit p25)
- KDM6B (lysine demethylase 6B)
- BCL2L12 (BCL2 like 12)
- EXOSC2 (exosome component 2)

Weak evidence from PAR-CLIP, PMID 21572407 (4):
- SNRPA1 (small nuclear ribonucleoprotein polypeptide A')
- SPCS3 (signal peptidase complex subunit 3)
- TJAP1 (tight junction associated protein 1)
- ZNF460 (zinc finger protein 460)

Weak evidence from PAR-CLIP, PMID 22012620 (4):
PHB2, SNX24, SRD5A1, TMEM135

Weak evidence from PAR-CLIP, PMID 22100165 (2):
H2BC8, LRIT3

Weak evidence from PAR-CLIP, PMID 22291592 (3):
- TMEM67 (transmembrane protein 67)
- MATCAP2 (microtubule associated tyrosine carboxypeptidase 2)
- ANG (angiogenin)

Weak evidence from PAR-CLIP, PMID 23446348 (9):
EMP1, GLUL, H2BC13, H2BC17, H2BC6, H3C3, TBC1D13, TFPI, ZNF652

Weak evidence from PAR-CLIP, PMID 23592263 (40):
- C19orf47 (chromosome 19 open reading frame 47)
- CARD10 (caspase recruitment domain family member 10)
- CDCA4 (cell division cycle associated 4)
- DAZAP2 (DAZ associated protein 2)
- DDA1 (DET1 and DDB1 associated 1)
- EFNA3 (ephrin A3)
- EFTUD2 (elongation factor Tu GTP binding domain containing 2)
- EIF5AL1 (eukaryotic translation initiation factor 5A like 1)
- GATAD2A (GATA zinc finger domain containing 2A)
- GNL1 (G protein nucleolar 1)
- GRK5 (G protein-coupled receptor kinase 5)
- IDS (iduronate 2-sulfatase)
- LAMC1 (laminin subunit gamma 1)
- LDB1 (LIM domain binding 1)
- LRP3 (LDL receptor related protein 3)
- LYPLA2 (lysophospholipase 2)
- MATCAP1 (microtubule associated tyrosine carboxypeptidase 1)
- MEIS3P1 (Meis homeobox 3 pseudogene 1)
- MLLT1 (MLLT1 super elongation complex subunit)
- MSC (musculin)
- MYH11 (myosin heavy chain 11)
- NCBP3 (nuclear cap binding subunit 3)
- PFKFB2 (6-phosphofructo-2-kinase/fructose-2,6-biphosphatase 2)
- POLD3 (DNA polymerase delta 3, accessory subunit)
- PSMD11 (proteasome 26S subunit, non-ATPase 11)
- PTGES2 (prostaglandin E synthase 2)
- QSOX2 (quiescin sulfhydryl oxidase 2)
- RNASEH2B (ribonuclease H2 subunit B)
- RNF121 (ring finger protein 121)
- RPRM (reprimo, TP53 dependent G2 arrest mediator homolog)
- SETD1B (SET domain containing 1B, histone lysine methyltransferase)
- SIX3 (SIX homeobox 3)
- SLC19A3 (solute carrier family 19 member 3)
- SUMO1 (small ubiquitin like modifier 1)
- SYT2 (synaptotagmin 2)
- TRIM28 (tripartite motif containing 28)
- UBE2Q1 (ubiquitin conjugating enzyme E2 Q1)
- UBTF (upstream binding transcription factor)
- UNK (unk zinc finger)
- ZFP36 (ZFP36 zinc finger CCCH-type)

Weak evidence from PAR-CLIP, PMID 24398324 (4):
- MRE11 (MRE11 double strand break repair nuclease)
- NSD1 (nuclear receptor binding SET domain protein 1)
- SLC29A2 (solute carrier family 29 member 2)
- ZC3H11A (zinc finger CCCH-type containing 11A)

Weak evidence from PAR-CLIP, PMID 26701625 (40):
LMNB2 EIF5A TMEM41B CLDN4 MIDN ZNF516 IBA57 ALDOA NPLOC4 ZC3H7B UBE2Z MYH9 NFIC PPIB MRPS18A MALL NIPA2 ECE1 NPTXR PKM SRD5A3 ING4 SBF1 SOCS7 SELENON
SH3GL1 CCT7 PEX26 SLC7A5 MAP2K3 TNFRSF10A SEC24C RPS6KA4 MECP2 MAP1S SENP2 TIMP1 RALBP1 SNX11 ELK4

Weak evidence from PAR-CLIP, PMID 27292025 (3):
- BAIAP2L1 (BAR/IMD domain containing adaptor protein 2 like 1)
- BCL2L11 (BCL2 like 11)
- GPRC5B (G protein-coupled receptor class C group 5 member B)
